Receptor for Advanced Glycation End Products (RAGE): A Pivotal Hub in Immune Diseases
Receptor for Advanced Glycation End Products (RAGE): A Pivotal Hub in Immune Diseases. Qing Yue, et al. Molecules. 2022 Aug;27(15):4922. PMC9370360, F4

RAGE-related signaling pathways in Alzheimer’s disease. After APP is converted to Aβ, on the one hand, it combines with RAGE to activate the downstream MAPK/NF-κB pathway to release inflammatory factors and damages nerve cells. On the other hand, Aβ binds to RAGE on the surface of BBB cells, causing ERS, altering the permeability of the BBB, increasing the concentration of Aβ in the central nervous system, and aggravating AD-related symptoms. Abbreviations: APP: amyloid prebiotic protein; Aβ: amyloid β-protein; RAGE: receptor for advanced glycation end products; GSK-3β: glycogen synthase kinase 3β; PERK: protein kinase R-like endoplasmic reticulum kinase; eIF2α: eukaryotic translation initiation factor 2α; NOX: nitrogen oxide; NF-κB: nuclear factor kappa-B; IκB: inhibitor of NF-κB; TNF-α: tumor necrosis factor α; IL-1β: interleukin-1β; IL-6: interleukin-6; M-CSF: macrophage colony-stimulating factor.

Text mining of the figure suggests these Homo sapiens genes: APP, EIF2A, ELF2
Text mining of the figure suggests these Mus musculus genes: App, Eif2a, Elf2
